DNMT3A: innate immunity interactions
Curated in InnateDB. Organism: Homo sapiens.

- DNMT3A interacts with CEBPD (physical association). chromatin immunoprecipitation assay, epithelial cell, cervical cancer cell line, PMID 18753137
- DNMT3A interacts with EGR1 (physical association; DNMT3A dna). chromatin immunoprecipitation assay, prostate cancer cell line, PMID 19032775
- DNMT3A interacts with IL8 (physical association; IL8 dna). chromatin immunoprecipitation assay, astrocyte, astrocytoma cell line, PMID 27913583